TRIM26 (tripartite motif containing 26)
Homo sapiens, PhosphoSitePlus regulatory sites

Protein type: DNA-binding; UBIQUITIN LIGASE; Ubiquitin conjugating system; Ubiquitin ligase
UniProt: Q12899

Modified sites with a known effect (1):
- S127 phosphorylation: LCVMCREsREHRPHT | function: molecular association, regulation | process: carcinogenesis, induced; cell growth, induced | protein binding: GPX4 (induced) | PMID 37872147
